# (S)-3-hydroxybutanoyl-CoA:NAD+ oxidoreductase
KEGG reaction R01975

[Equation]
(S)-3-Hydroxybutanoyl-CoA + NAD+ <=> Acetoacetyl-CoA + NADH + H+

[Compounds]
* NAD+ (C00003, C21H28N7O14P2)
* NADH (C00004, C21H29N7O14P2)
* H+ (C00080, H)
* Acetoacetyl-CoA (C00332, C25H40N7O18P3S)
* (S)-3-Hydroxybutanoyl-CoA (C01144, C25H42N7O18P3S)

[Substrate-product pairs]
* NAD+ / NADH (RC00001)
* Acetoacetyl-CoA / (S)-3-Hydroxybutanoyl-CoA (RC00117)

[Pathways]
* Fatty acid degradation (map00071)
* Lysine degradation (map00310)
* Tryptophan metabolism (map00380)
* Butanoate metabolism (map00650)
* Other carbon fixation pathways (map00720)
* Metabolic pathways (map01100)
* Biosynthesis of secondary metabolites (map01110)
* Microbial metabolism in diverse environments (map01120)
* Carbon metabolism (map01200)
* Fatty acid metabolism (map01212)

[Modules]
* Lysine degradation, lysine => saccharopine => acetoacetyl-CoA (M00032)
* beta-Oxidation (M00087)
* Dicarboxylate-hydroxybutyrate cycle (M00374)
* Hydroxypropionate-hydroxybutylate cycle (M00375)
* Lysine degradation, bacteria, L-lysine => glutarate => succinate/acetyl-CoA (M00957)

[Enzymes]
* 3-hydroxyacyl-CoA dehydrogenase (EC 1.1.1.35)

[Orthologs]
* 3-hydroxyacyl-CoA dehydrogenase (HADH, K00022): human HADH
* 3-hydroxyacyl-CoA dehydrogenase / enoyl-CoA hydratase / 3-hydroxybutyryl-CoA epimerase (fadJ, K01782): E. coli fadJ
* 3-hydroxyacyl-CoA dehydrogenase / enoyl-CoA hydratase / 3-hydroxybutyryl-CoA epimerase / enoyl-CoA isomerase (fadB, K01825): E. coli fadB
* enoyl-CoA hydratase / 3-hydroxyacyl-CoA dehydrogenase / 3,2-trans-enoyl-CoA isomerase (EHHADH, K07514): human EHHADH
* 3-hydroxyacyl-CoA dehydrogenase (fadN, K07516)
* enoyl-CoA hydratase/3-hydroxyacyl-CoA dehydrogenase (MFP2, K10527): Arabidopsis MFP2, AIM1
* enoyl-CoA hydratase / 3-hydroxyacyl-CoA dehydrogenase (K15016)

[Cross-references]
* RHEA: 30802
